# 3-ketoacyl-CoA synthase
KEGG ortholog K15397
Symbol: KCS
EC: 2.3.1.199

[Reactions catalysed]
  Malonyl-CoA + Acyl-CoA <=> 3-Oxoacyl-CoA + CoA + CO2 (R09419)
  Very-long-chain acyl-CoA + Malonyl-CoA <=> Very-long-chain 3-oxoacyl-CoA + CO2 + CoA (R10825)

[Pathways]
  Fatty acid elongation (map00062)
  Metabolic pathways (map01100)
  Biosynthesis of secondary metabolites (map01110)
  Plant-pathogen interaction (map04626)

[Modules]
  Fatty acid elongation in endoplasmic reticulum (M00415)

[Functional classification]
  Enzymes > 2. Transferases > 2.3  Acyltransferases > 2.3.1  Transferring groups other than aminoacyl groups > 2.3.1.199  very-long-chain 3-oxoacyl-CoA synthase

[Genes in model organisms]
  Arabidopsis thaliana (thale cress): KCS1, KCS2, KCS3, KCS4, KCS5, KCS6, KCS7, KCS8, KCS9, KCS10, KCS11, KCS12, KCS13, KCS14, KCS15, KCS16, KCS17, KCS18, KCS19, KCS20, KCS21
  Oryza sativa japonica (Japanese rice): 4323946, 4328676, 4330627, 4331113, 4331714, 4331836, 4332090, 4332236, 4332981, 4332986, 4339645, 4339684, 4340691, 4340693, 4340694, 4340695, 4341445, 4346846, 4348145, KCS20, 4348874, 4350817, 9269580, 9271565, 9272344

[Cross-references]
  GO: 0009922

[References]
  Yephremov A et al. Characterization of the FIDDLEHEAD gene of Arabidopsis reveals a link between adhesion response and cell differentiation in the epidermis. Plant Cell 11:2187-201 (1999) doi:10.1105/tpc.11.11.2187
  Todd J et al. KCS1 encodes a fatty acid elongase 3-ketoacyl-CoA synthase affecting wax biosynthesis in Arabidopsis thaliana. Plant J 17:119-30 (1999) doi:10.1046/j.1365-313x.1999.00352.x
  Millar AA et al. CUT1, an Arabidopsis gene required for cuticular wax biosynthesis and pollen fertility, encodes a very-long-chain fatty acid condensing enzyme. Plant Cell 11:825-38 (1999) doi:10.1105/tpc.11.5.825
  Gray JE et al. The HIC signalling pathway links CO2 perception to stomatal development. Nature 408:713-6 (2000) doi:10.1038/35047071
  Blacklock BJ and Jaworski JG. Substrate specificity of Arabidopsis 3-ketoacyl-CoA synthases. Biochem Biophys Res Commun 346:583-90 (2006) doi:10.1016/j.bbrc.2006.05.162
